Enzyme: MSL1
Organism: Homo sapiens
Modification: monoubiquitination
Protein name: Male-specific lethal 1 homolog

Substrates and sites (the sources may list a subunit or partner of the modifying enzyme):
1. H2BC1: Lys36 [SIGNOR; PMID 21726816]
2. H2BC11: Lys35 [SIGNOR; PMID 21726816]
3. H2BC12: Lys35 [SIGNOR; PMID 21726816]
4. H2BC12L: Lys35 [SIGNOR; PMID 21726816]
5. H2BC13: Lys35 [SIGNOR; PMID 21726816]
6. H2BC14: Lys35 [SIGNOR; PMID 21726816]
7. H2BC15: Lys35 [SIGNOR; PMID 21726816]
8. H2BC17: Lys35 [SIGNOR; PMID 21726816]
9. H2BC18: Lys35 [SIGNOR; PMID 21726816]
10. H2BC20P: Lys35 [SIGNOR; PMID 21726816]
11. H2BC21: Lys35 [SIGNOR; PMID 21726816]
12. H2BC26: Lys35 [SIGNOR; PMID 21726816]
13. H2BC3: Lys35 [SIGNOR; PMID 21726816]
14. H2BC5: Lys35 [SIGNOR; PMID 21726816]
15. H2BC6: Lys35 [SIGNOR; PMID 21726816]
16. H2BC9: Lys35 [SIGNOR; PMID 21726816]
17. H2BW2: Lys35 [SIGNOR; PMID 21726816]